probable two-component response regulator (PA1397)

Organism: Pseudomonas aeruginosa PAO1
Location: Cytoplasmic
General function: phosphorelay signal transduction system, regulation of transcription, DNA-templated
Specific function: DNA binding, sequence-specific DNA binding transcription factor activity

Gene Ontology:
Function: DNA binding; sequence-specific DNA binding transcription factor activity
Process: phosphorelay signal transduction system; regulation of transcription, DNA-templated